C1a-C1b:*-S4a:C7a-C4a; C7a-C4a:O7a-*:C1a+O6a-C1b+O4a
KEGG reaction class RC02909 (atom-type changes at the reaction centre, the different atoms and the matched atoms)

Substrate-product pairs:
- Acetyl phosphate / Sulfoacetaldehyde

Reactions:
- Sulfoacetaldehyde + Orthophosphate <=> Acetyl phosphate + Sulfite (R05651)

Pathways:
- Taurine and hypotaurine metabolism (rn00430)
- Metabolic pathways (rn01100)

Orthologs:
- sulfoacetaldehyde acetyltransferase [EC:2.3.3.15] (K03852)
